A biochemical reaction

## Equation
beta-D-Fructose 1,6-bisphosphate + H2O <=> beta-D-Fructose 6-phosphate + Orthophosphate

## Compounds
* H2O (C00001, H2O)
* Orthophosphate (C00009, H3PO4)
* beta-D-Fructose 6-phosphate (C05345, C6H13O9P)
* beta-D-Fructose 1,6-bisphosphate (C05378, C6H14O12P2)

## Substrate-product pairs
* beta-D-Fructose 6-phosphate / beta-D-Fructose 1,6-bisphosphate (RC00017)

Name of this reaction: beta-D-fructose 1,6-bisphosphate 1-phosphohydrolase
KEGG reaction R04780

## Enzymes
* fructose-bisphosphatase (EC 3.1.3.11)

## Orthologs
* fructose-1,6-bisphosphatase I / sedoheptulose-1,7-bisphosphatase (fbp-SEBP, K01086)
* fructose 1,6-bisphosphate aldolase/phosphatase (fbp, K01622)
* fructose-1,6-bisphosphatase II (glpX, K02446): E. coli yggF, glpX
* fructose-1,6-bisphosphatase I (FBP, fbp, K03841): human FBP1, FBP2; budding yeast FBP1; Arabidopsis FBP, HCEF1, AT5G64380; E. coli fbp
* fructose-1,6-bisphosphatase III (fbp3, K04041)
* fructose-1,6-bisphosphatase II / sedoheptulose-1,7-bisphosphatase (glpX-SEBP, K11532)
